Curated chemical-gene interactions, Comparative Toxicogenomics Database
Organism: Rattus norvegicus

Interactions in context:
- [the compound co-treated with Heparin] results in increased secretion of LPL protein (PMID 3179329)

Compound: etofibrate (MeSH C009746)
